Organism: Photobacterium profundum (strain SS9)

Member: Anhydro-N-acetylmuramic acid kinase, gene anmK (PBPRA1725), UniProt Q6LRE4, EC 2.7.1.170
  1,6-anhydro-N-acetyl-beta-muramate + ATP + H2O = N-acetyl-D-muramate 6-phosphate + ADP + H(+) [RHEA:24952]
  Function: Catalyzes the specific phosphorylation of 1,6-anhydro-N-acetylmuramic acid (anhMurNAc) with the simultaneous cleavage of the 1,6-anhydro ring, generating MurNAc-6-P. Is required for the utilization of anhMurNAc either imported from the medium or derived from its own cell wall murein, and thus plays a role in cell wall recycling.
  Evidence for the pathway: by sequence model
Member: N-acetylmuramic acid 6-phosphate etherase, gene murQ (PBPRB0267), UniProt Q6LL16, EC 4.2.1.126
  N-acetyl-D-muramate 6-phosphate + H2O = N-acetyl-D-glucosamine 6-phosphate + (R)-lactate [RHEA:26410]
  Evidence for the pathway: by sequence model

Pathway: 1,6-anhydro-N-acetylmuramate degradation (amino-sugar metabolism) in Photobacterium profundum (strain SS9).
